MNXR142257: Zeinoxanthin,hydrogen-donor:oxygen oxidoreductase (3'-hydroxylating)

Reaction: lutein = zeinoxanthin
Not balanced or not checked.
Compounds:
- lutein (MNXM1371524; chebi:28838), C40H56O2, charge 0, SMILES CC1=C[C@H](O)CC(C)(C)[C@H]1/C=C/C(C)=C/C=C/C(C)=C/C=C/C=C(C)/C=C/C=C(C)/C=C/C1=C(C)C[C@@H](O)CC1(C)C
- zeinoxanthin (MNXM739741; chebi:65244), C40H56O, charge 0, SMILES CC1=CCCC(C)(C)[C@H]1/C=C/C(C)=C/C=C/C(C)=C/C=C/C=C(C)/C=C/C=C(C)/C=C/C1=C(C)C[C@@H](O)CC1(C)C
EC numbers: 1.14.99.45 (Transferred entry: 1.14.14.158)

The same reaction in each source database:
- ModelSEED rxn07362 (Zeinoxanthin,hydrogen-donor:oxygen oxidoreductase (3'-hydroxylating); LUT1 (LUTEIN DEFICIENT 1); R07531; oxygen binding [SP:tr:Q6TBX7_ARATH]): Zeinoxanthin = Lutein
- ModelSEED rxn31338 (LUT1 (LUTEIN DEFICIENT 1); oxygen binding  [SP:tr:Q6TBX7_ARATH]; LUT1 (LUTEIN DEFICIENT 1); R_R07531_c; Zeinoxanthin,hydrogen-donor:oxygen oxidoreductase (3'-hydroxylating); oxygen binding [SP:tr:Q6TBX7_ARATH]): Zeinoxanthin = Lutein
